MNXR178613: RXNQT-4247.c

Reaction: 14-Heptacosanol = heptacosane
Not balanced or not checked.

The same reaction in each source database:
- ModelSEED rxn28940 (RXNQT-4247.c): heptacosane = 14-heptacosanol
